Caption: Effect of estrogen on the mechanisms of VSM contraction. An agonist (A) activates a specific receptor (R), stimulates membrane phospholipase (PLC), and increases the production of IP3 and diacylglycerol (DAG). IP3 stimulates Ca2+ release from the sarcoplasmic reticulum (SR). Also, the agonist stimulates Ca2+ entry through Ca+2 channels. Ca2+ binds CAM, activates myosin light chain (MLC) kinase, causes MLC phosphorylation, and initiates VSM contraction. DAG causes activation of PKC. PKC phosphorylates calponin (CaP) and/or activate a protein kinase cascade involving Raf, MAPK kinase (MEK), and MAPK, leading to phosphorylation of caldesmon (CaD) and an increase in the myofilament force sensitivity to Ca2+. Estrogen binds to plasma membrane ER, leading to inhibition of agonist-activated mechanisms of VSM contraction. Possible nongenomic effects of estrogen include activation of K+ channels, leading to membrane hyperpolarization, inhibition of Ca2+ entry through Ca2+ channels, and thereby inhibition of Ca2+-dependent MLC phosphorylation and VSM contraction. Estrogen may also inhibit PKC and/or the MAPK pathway through activation of plasma membrane ERs and thereby further inhibit VSM contraction. Estrogen-induced NO release from the endothelium activates guanylate cyclase in VSM leading to increased cGMP and stimulation of cGMP-dependent protein kinase (PKG). PKG decreases [Ca2+]i by stimulating Ca2+ extrusion pumps in the plasma membrane and Ca+2 uptake pumps in the sarcoplasmic reticulum and/or decrease the sensitivity of the contractile myofilaments to [Ca2+]i and thereby promote VSM relaxation. Estrogen also induces the release of PGI2 from the endothelium to activate the PGI2-cAMP pathway, or EDHF to activate Ca2+-activated K+ channels and to cause hyperpolarization and relaxation of VSM.
Paper: Research into Specific Modulators of Vascular Sex Hormone Receptors in the Management of Postmenopausal Cardiovascular Disease. Graciliano R. A. do Nascimento, et al. Curr Hypertens Rev. ;5(4):283-306. PMC2915874, Fig. 5
Pathway figure: Effect of estrogen on the mechanisms of VSM contraction
